Pathway figure: Decreased Pattern Recognition Receptor Signaling, Interferon-Signature, and Bactericidal/Permeability-Increasing Protein Gene Expression in Cord Blood of Term Low Birth Weight Human Newborns
Paper: Decreased Pattern Recognition Receptor Signaling, Interferon-Signature, and Bactericidal/Permeability-Increasing Protein Gene Expression in Cord Blood of Term Low Birth Weight Human Newborns. Vikas Vikram Singh, et al. PLoS One. 2013;8(4):e62845. PMC3633842, F4
Automatic matches of the figure's words to Homo sapiens gene names (unchecked): TYK2, JAK1, STAT1, STAT2, IRF9, OAS1, MX1, PSMB8, IFIT3, IFIT1
Automatic matches of the figure's words to Mus musculus gene names (unchecked): Tyk2, Jak1, Stat1, Stat2, Irf9, Mx1, Psmb8, Ifit3, Ifit1

Caption: The down-regulated ISGs in LBW newborns are shown in green color. The uncolored nodes are the genes inferred by IPA from its knowledge base.
